tRNA(Phe)
Type: small molecule
Organism: Homo sapiens
Identifier: CHEBI:29184

Curated causal relations that act on it:
1. Nucleolar ribonuclease P complex (complex: RPP25, RPP40, POP7, RPP14, POP4, RPP38, RPP30, RPP21, POP1, POP5) up-regulates the quantity of tRNA(Phe) (small molecule) by chemical modification.
  Evidence (PMID 30454648; Homo sapiens): Ribonuclease (RNase) P is a ubiquitous ribozyme that cleaves the 5' leader from precursor tRNAs. Here, we report cryo-electron microscopy structures of the human nuclear RNase P alone and in complex with tRNAVal. Human RNase P is a large ribonucleoprotein complex that contains 10 protein components and one catalytic RNA.
2. RNA Polymerase III (complex: POLR3A, POLR1C, POLR3G, CRCP, POLR3D, POLR1D, POLR2E, POLR2H, POLR2K, POLR2F, POLR2L, POLR3C, POLR3F, POLR3E, POLR3B, POLR3K, POLR3H) up-regulates the quantity of tRNA(Phe) (small molecule) by chemical modification.
  Evidence (PMID 27911719; Homo sapiens): RNAPIII is specialized for transcription of short, abundant nonprotein-coding RNA transcripts. In addition to all tRNAs, RNAPIII transcribes the 5S rRNA and other essential RNAs, including the U6 small nuclear RNA (snRNA), the snR52 small nucleolar RNA and the RNA components of the signal recognition particle (SRP1) and RNase P (RPR1)
3. Phenylalanyl-tRNA synthetase (complex: FARSB, FARSA) down-regulates the quantity of tRNA(Phe) (small molecule) by chemical modification.
  Evidence (PMID 20223217; Homo sapiens): Here we report crystal structure of hcPheRS complexed with phenylalanine at 3.3 Å resolution. An essential feature of hcPheRS is a novel fold formed by the N-terminal part of the α subunit, whose functional role in tRNAPhe binding and complex formation was studied by truncation mutagenesis. Phenylalanine activation and formation of Phe-tRNAPhe catalyzed by modified hcPheRS have been compared with those of the wild-type enzyme. HcPheRS is a heterotetramer built of two αβ heterodimers.